hibifolin
Mus musculus, Comparative Toxicogenomics Database, MeSH C087346

Interactions in context:
- hibifolin inhibits the reaction [Lipopolysaccharides results in decreased activity of CAT protein] (PMID 38511873)
- hibifolin inhibits the reaction [Lipopolysaccharides results in increased activity of MPO protein] (PMID 38511873)
- [hibifolin co-treated with Lipopolysaccharides] results in increased phosphorylation of NFE2L2 protein (PMID 38511873)

Effects on cell and tissue processes:
- hibifolin inhibits the reaction [Lipopolysaccharides results in decreased glutathione peroxidase activity], in Lung (PMID 38511873)
- hibifolin inhibits the reaction [[Lipopolysaccharides results in increased lipid oxidation] which results in increased abundance of Malondialdehyde], in Lung (PMID 38511873)
- hibifolin inhibits the reaction [Lipopolysaccharides results in decreased superoxide dismutase activity], in Lung (PMID 38511873)
